MNXR114205: acetyl-CoA:tabtoxinine-beta-lactam N-acetyltransferase

Reaction: acetyl-CoA (MNXM1104266) + tabtoxinine beta-lactam (MNXM147321) = N1-Acetyl-tabtoxinine-beta-lactam (MNXM149123) + CoA (MNXM727276)
Mass and charge balanced.
EC numbers: 2.3.1; 2.3.1.-

The same reaction in each source database:
- KEGG R10893 (acetyl-CoA:tabtoxinine-beta-lactam N-acetyltransferase): Acetyl-CoA + Tabtoxinine-beta-lactam <=> CoA + N1-Acetyl-tabtoxinine-beta-lactam
- MetaCyc RXN-19257: acetyl-CoA + tabtoxinine-beta-lactam => N-acetyl-tabtoxinine-beta-lactam + coenzyme A + H+
- ModelSEED rxn44104: Acetyl-CoA + tabtoxinine-beta-lactam = CoA + H+ + N-acetyl-tabtoxinine-beta-lactam
